Pathway figure: Antigen processing and presentation pathway and the cell cycle pathway
Paper: Joint network and node selection for pathway-based genomic data analysis. Shandian Zhe, et al. Bioinformatics. 2013 Aug 15;29(16):1987-1996. PMC3722525, F7
Automatic matches of the figure's words to Homo sapiens gene names (unchecked): NOG, SMAD4, SMAD5, SMAD1, BMPR2, SMAD6, SMAD7, IFNG, CD74, SMURF2, SMURF1, LTBP1, TGFBR1, SMAD2, SMAD3, TGFBR2, APC, DCN, BUB1, BUB3, CDC20

Caption: Examples of part of identified pathways. (a) The antigen processing and presentation pathway for DLBCL; (b) the cell cycle pathway for CRC; (c) the TGF-signaling pathway for PDAC. Shaded and unshaded boxes indicate selected and not selected genes, respectively
